Target: PSG11
Organism: Homo sapiens
Identifier: Q9UQ72
Protein name: Pregnancy-specific beta-1-glycoprotein 11

Regulation collected from pathway and interaction resources:
- AR (Androgen receptor) regulates transcription of PSG11 [HTRIdb; PMID 20610535]

Intercellular roles and location: extracellular, intracellular, ligand, secreted